MNXR203973: reaction in the MetaNetX namespace

Reaction: (R)-3-Hydroxyoctanoyl-[acyl-carrier protein] (MNXM1563594) + NADP(+) (MNXM5) = 3-Oxooctanoyl-[acyl-carrier protein] (MNXM1563608) + NADPH (MNXM738702)
Not balanced or not checked.
Compounds:
- (R)-3-Hydroxyoctanoyl-[acyl-carrier protein] (MNXM1563594; vmhM:3hoctACP), C19H35N2O9PS*, charge -1, SMILES [*]OP(=O)([O-])OCC(C)(C)C(O)C(=O)NCCC(=O)NCCSC(=O)CC(O)CCCCC
- NADP(+) (MNXM5; chebi:58349), C21H25N7O17P3, charge -3, SMILES NC(=O)C1=CC=C[N+]([C@@H]2O[C@H](COP(=O)([O-])OP(=O)([O-])OC[C@H]3O[C@@H](N4C=NC5=C4N=CN=C5N)[C@H](OP(=O)([O-])[O-])[C@@H]3O)[C@@H](O)[C@H]2O)=C1
- 3-Oxooctanoyl-[acyl-carrier protein] (MNXM1563608; vmhM:3ooctACP), C19H33N2O9PS*, charge -1, SMILES [*]OP(=O)([O-])OCC(C)(C)C(O)C(=O)NCCC(=O)NCCSC(=O)CC(=O)CCCCC
- NADPH (MNXM738702; chebi:57783), C21H26N7O17P3, charge -4, SMILES NC(=O)C1=CN([C@@H]2O[C@H](COP(=O)([O-])OP(=O)([O-])OC[C@H]3O[C@@H](N4C=NC5=C4N=CN=C5N)[C@H](OP(=O)([O-])[O-])[C@@H]3O)[C@@H](O)[C@H]2O)C=CC1

The same reaction in each source database:
- VMH 3OAR80: Nicotinamide adenine dinucleotide phosphate - reduced + h + 3-Oxooctanoyl-[acyl-carrier protein] => Nicotinamide adenine dinucleotide phosphate + (R)-3-Hydroxyoctanoyl-[acyl-carrier protein]
